Adenine hydrochloride hydrate (cpd30686) in ModelSEED biochemistry

Formed in:
- Adenine hydrochloride hydrate [inside] <=> Adenine hydrochloride hydrate [outside] (rxn39136)